A pathway in Homo sapiens.

How the pathway is wired (the order is not curated; it follows the arrows of the diagram):
1. TREML4 is required for STAT1 {P} (PMID 25848864)
2. TLR2 => MYD88
3. MYD88 -> TRAF6 (PMID 33506952)
4. TRAF6 -> NFkB (PMID 33506952)
5. NFkB -> [Pro-inflammatory cytokines production] [nucleus] (PMID 33506952)
6. TLR6 => MYD88 (PMID 33506952)
7. TLR4 => MYD88 (PMID 33506952)
8. TLR4 => TRIF (PMID 33506952)
9. TRIF => TRAF3 (PMID 33506952)
10. TRAF3 -> IKBKE:TBK1 complex (PMID 32695122)
11. IKBKE:TBK1 complex -> IRF3 (PMID 32695122)
12. IRF3 -> IRF3 {P}:IRF7 {P} complex (PMID 32695122, 33506952)
13. IRF3 -> 2xIRF3 {P} complex (PMID 32695122, 33506952)
14. IRF3 {P}:IRF7 {P} complex drives transcription or translation of INF-I alpha/ beta [nucleus] (PMID 33506952)
15. INF-I alpha/ beta [nucleus] drives transcription or translation of INF-I alpha/ beta (PMID 31226023)
16. INF-I alpha/ beta is linked to INF-I alpha/ beta (PMID 31226023)
17. INF-I alpha/ beta binds IFNAR1:IFNAR2 complex (PMID 31226023)
18. IFNAR1:IFNAR2 complex binds (JAK1, TYK2) (PMID 31226023)
19. (JAK1, TYK2) -> STAT1 {P} (PMID 32726355)
20. 2xIRF3 {P} complex drives transcription or translation of INF-I alpha/ beta [nucleus] (PMID 33506952)
21. ACE2 => SARS-CoV 2 RNA (PMID 32695122)
22. SARS-CoV 2 RNA binds MDA5 (IFIH1) (PMID 32695122, 32726355)
23. SARS-CoV 2 RNA binds RIG-I (DDX58) (RIGI) (PMID 32695122, 32726355)
24. MDA5 (IFIH1) binds MAVS [mitochondria] (PMID 32695122, 32726355)
25. MAVS [mitochondria] => TRAF3 (PMID 32695122)
26. RIG-I (DDX58) (RIGI) binds MAVS [mitochondria] (PMID 32695122, 32726355)
27. nsp10 -| MDA5 (IFIH1) (PMID 32726355)
28. nsp10 -| RIG-I (DDX58) (RIGI) (PMID 32726355)
29. nsp14 -| MDA5 (IFIH1) (PMID 32726355)
30. nsp14 -| RIG-I (DDX58) (RIGI) (PMID 32726355)
31. nsp15 -| MDA5 (IFIH1) (PMID 32726355)
32. nsp15 -| RIG-I (DDX58) (RIGI) (PMID 32726355)
33. nsp16 -| MDA5 (IFIH1) (PMID 32726355)
34. nsp16 -| RIG-I (DDX58) (RIGI) (PMID 32726355)
35. nsp1 -| STAT1 {P} (PMID 32726355)
36. (STAT1 {P}, STAT2 {P}) -> (STAT1, STAT2, IRF9) (PMID 32726355)
37. (STAT1, STAT2, IRF9) drives transcription or translation of ISGs [nucleus] (inhibited by orf6; PMID 31226023, 32726355)
38. ISGs [nucleus] drives transcription or translation of (OAS1, PKR (EIF2AK2), OAS2, OAS3) (PMID 31226023)
39. (OAS1, PKR (EIF2AK2), OAS2, OAS3) -> [Innate Immunity] (PMID 31226023)
40. nsp13 -| TBK1 (PMID 32979938, 32733001, 33337934)
41. Azithromycin -| (STAT1, STAT2, IRF9) (PMID 30406125)
42. Azithromycin -| [Pro-inflammatory cytokines production] [nucleus] (PMID 19893639, 17667842)
43. GRL0617 -| PLpro (nsp3) (PMID 22088887, 18852458)
44. PLpro (nsp3) -| TRAF3
45. PLpro (nsp3) -| TRAF6
46. PLpro (nsp3) -| IKBKE (PMID 31226023)
47. PLpro (nsp3) -| IRF3 (PMID 31226023)
48. nsp1 -| INF-I alpha/ beta (PMID 32726355)
49. TLR3 [vesicle] => TRIF (PMID 33506952)
50. SARS-CoV 2 RNA [vesicle] stimulates TLR3 [vesicle] (PMID 33506952)
51. SARS-CoV 2 RNA [vesicle] catalyses SARS-CoV 2 RNA [vesicle]
52. SARS-CoV 2 RNA [vesicle] stimulates TLR9 [vesicle] (PMID 33506952)
53. SARS-CoV 2 RNA [vesicle] stimulates TLR7 [vesicle] (PMID 33506952)
54. TLR9 [vesicle] binds MYD88 (PMID 31226023)
55. MYD88 -> IRAK4 (PMID 33506952)
56. IRAK4 -> TRAF3 (PMID 33506952)
57. IRAK4 -> TRAF6 (PMID 33506952)
58. TLR7 [vesicle] binds MYD88 (requires TREML4; PMID 25848864)

Also drawn, without a connecting line: TMPRSS2

Members (40): TLR3, TLR9, IFIH1, TREML4, RIGI, TMPRSS2, TLR2, IRAK4, MAVS, IKBKE, IRF3, TRAF6, MYD88, TRAF3, TBK1, JAK1, OAS1, EIF2AK2, PLpro (nsp3), IFNAR1, IFNAR2, TYK2, STAT1, STAT2, IRF9, OAS2, OAS3, nsp13, ACE2, TLR7, TLR6, TLR4, IRF7, nsp1, nsp10, nsp14, nsp15, nsp16, 3a, 6

Compounds: GRL0617, Azithromycin

This is the pathway: Type I interferon induction and signaling during SARS-CoV-2 infection
Homo sapiens pathway, WikiPathways WP4868
Classified as: viral infectious disease; COVID-19; signaling pathway; type I interferon signaling pathway; severe acute respiratory syndrome

The induction of Type I interferons and signaling is the first response leading to the innate immune reactions during SARS-COV-2 infection. The virus can enter host cells through two mechanisms. If it enters the cell via diffusion mediated by TMPRSS2, the virus ssRNA will be detected by RIG-I and MDA5 in the cytosol. If the virus enters the cell via endocytosis, the spike proteins will be processed by CTSL in the lysosome leading to the detection of ssRNA by TLR3,7 and 9 (PMID 33506952). The extracellular virus can also be detected by TLR2,4 and 6 (PMID 33506952). The higher production of TLR4 in men and the presence of TLR7 on the X chromosome may contribute to the different responses between women and men during SARS-CoV 2 infection (PMID 33506952). 

TLR7 MYD88-dependent signaling is inhibited at multiple steps by the SARS-CoV Papain-Like Protease (PLpro) domain of nsp3 (red oval). The signaling pathway is critical to induction of type I interferons (INF-I) via IRF3, AP-1 and NFkB transcription factors. INF-I triggers the JAK/STAT pathway leading to the induction of interferon-stimulated genes (ISGs), such as OAS and PKR, which go one to conduct the innate immune response. TREML4 has been shown to be necessary for MYD88 recruitment by TLR7 and STAT1 participation. The inhibition of SARS-CoV-2 PLpro by GRL0617 is proposed based on Ratia, et al. 2008 and 100% sequence identity between SARS-CoV and SARS-CoV-2 across all 13 residues of PLpro involved in binding GRL0617 (82.9% identity across 316 amino acids) as determined by the alignment of RefSeq YP_009725299.1 and PDB 3E9S (https://alexanderpico.github.io/SARS-CoV-2_Alignments/#Nsp3_PLpro_domain). The antimicrobial agent, azithromycin, is in clincal trials as COVID-19 therapy in combination with hydroxychloroquine (Gautret 2020) has been shown to modulate inflammation by inhibiting the activation of many of these same transcription factors.

Linked pathways: Innate Immunity; Pro-inflammatory cytokines production
Diagram labels: Endosome; Nucleus
Notes on components:
- nsp13: PDB structure for SARS-CoV strain: 6JYT
- nsp1: PDB structure for SARS-CoV strain: 6JYT
- nsp10: PDB structure for SARS-CoV strain: 6JYT
- nsp14: PDB structure for SARS-CoV strain: 6JYT
- nsp15: PDB structure for SARS-CoV strain: 6JYT
- nsp16: PDB structure for SARS-CoV strain: 6JYT
- orf3a: PDB structure for SARS-CoV strain: 6JYT
- orf6: PDB structure for SARS-CoV strain: 6JYT
Literature for components:
- Azithromycin: PMID 32205204
References:
- Aghai ZH et al. (2007) Azithromycin suppresses activation of nuclear factor-kappa B and synthesis of pro-inflammatory cytokines in tracheal aspirate cells from premature infants. Pediatr Res. PMID 17667842
- Ramirez-Ortiz ZG et al. (2015) The receptor TREML4 amplifies TLR7-mediated signaling during antiviral responses and autoimmunity. Nat Immunol. PMID 25848864
- Yamauchi K et al. (2009) Azithromycin suppresses interleukin-12p40 expression in lipopolysaccharideand interferon-gamma stimulated macrophages. Int J Biol Sci. PMID 19893639
- Xia H et al. (2020) Evasion of Type I Interferon by SARS-CoV-2. Cell Rep. PMID 32979938
- Baines KJ et al. (2018) Azithromycin treatment modifies airway and blood gene expression networks in neutrophilic COPD. ERJ Open Res. PMID 30406125
- Xia H et al. (2020) Antagonism of Type I Interferon by Severe Acute Respiratory Syndrome Coronavirus 2. J Interferon Cytokine Res. PMID 33337934
- Fung TS et al. (2019) Human Coronavirus: Host-Pathogen Interaction. Annu Rev Microbiol. PMID 31226023
- Ratia K et al. (2008) A noncovalent class of papain-like protease/deubiquitinase inhibitors blocks SARS virus replication. Proc Natl Acad Sci U S A. PMID 18852458
- Sa Ribero M et al. . PMID 32726355
- Murgolo N et al. (2021) SARS-CoV-2 tropism, entry, replication, and propagation: Considerations for drug discovery and development. PLoS Pathog. PMID 33596266
- Edelmann MJ et al. (2011) Pharmacological targets in the ubiquitin system offer new ways of treating cancer, neurodegenerative disorders and infectious diseases. Expert Rev Mol Med. PMID 22088887
- Gautret P et al. (2020) Hydroxychloroquine and azithromycin as a treatment of COVID-19: results of an open-label non-randomized clinical trial. Int J Antimicrob Agents. PMID 32205204
- Lei X et al. (2020) Activation and evasion of type I interferon responses by SARS-CoV-2. Nat Commun. PMID 32733001
- Carter-Timofte ME et al. (2020) Deciphering the Role of Host Genetics in Susceptibility to Severe COVID-19. Front Immunol. PMID 32695122
- Khanmohammadi S et al. (2021) Role of Toll-like receptors in the pathogenesis of COVID-19. J Med Virol. PMID 33506952
- Yamauchi K et al. (2009) Azithromycin suppresses interleukin-12p40 expression in lipopolysaccharide and interferon-gamma stimulated macrophages. Int J Biol Sci. PMID 19893639